MNXR196556: reaction in the MetaNetX namespace

Reaction: Synechoxanthin (MNXM21955) + H2O (WATER) = O2 (MNXM735438) + 18'-hydroxy-chi,chi-caroten-18-oic acid (MNXM9722)
Mass and charge balanced.
Compounds:
- Synechoxanthin (MNXM21955; chebi:209001), C40H44O4, charge 0, SMILES CC1=C(/C=C/C(C)=C/C=C/C(C)=C/C=C/C=C(C)/C=C/C=C(C)/C=C/C2=C(C)C(C)=C(C(=O)O)C=C2)C=CC(C(=O)O)=C1C
- H2O (WATER; mnx:WATER), H2O, charge 0, SMILES [H]O[H]
- O2 (MNXM735438; chebi:15379), O2, charge 0, SMILES O=O
- 18'-hydroxy-chi,chi-caroten-18-oic acid (MNXM9722; chebi:176860), C40H46O3, charge 0, SMILES CC1=C(C)C(CO)=CC=C1/C=C/C(C)=C/C=C/C(C)=C/C=C/C=C(C)/C=C/C=C(C)/C=C/C1=CC=C(C(=O)O)C(C)=C1C

The same reaction in each source database:
- MetaCyc RXN-10653: 18'-hydroxy-chi,chi-caroten-18-oate + dioxygen => synechoxanthin + H2O + H+
